MNXR123967: zinc hydrogenphosphate:proton symport

Reaction: PMF (MNXM01) [side 1] + zinc hydrogenphosphate (MNXM169433) [side 1] = PMF (MNXM01) [side 2] + zinc hydrogenphosphate (MNXM169433) [side 2]
Mass and charge balanced. Transport between compartments.
Compounds:
- PMF (MNXM01; mnx:PMF), H, charge 1, SMILES [H+]
- zinc hydrogenphosphate (MNXM169433; metacycM:CPD-18501)

The same reaction in each source database:
- MetaCyc TRANS-RXN-279 (zinc hydrogenphosphate:proton symport): zinc hydrogenphosphate [outside] + H+ [outside] <=> zinc hydrogenphosphate [inside] + H+ [inside]
